A mathematical model


Rules and equations
- beta_f_T = 15 * exp((V + 61.7) / 15.38)
- f_T_infinity = 1 / (1 + exp((V + 61.7) / 5.6))
- tau_f_T = 1 / (alpha_f_T + beta_f_T)
- g_K = 0.00693 * (K_b / 1)^0.59
- E_K = R * T / F * ln(K_c / K_i)
- alpha_m = 824 * (V + 51.9) / (exp((V + 51.9) / 8.9 * (-1)) - 1) * (-1)
- beta_m = 32960 * exp((V + 51.9) / 8.9 * (-1))
- h1_infinity = alpha_h1 / (alpha_h1 + beta_h1)
- h2_infinity = h1_infinity
- tau_h1 = 1 / (alpha_h1 + beta_h1)
- tau_h2 = tau_h1 * 20
- alpha_h1 = 165 * exp((V + 101.3) / 12.6 * (-1))
- beta_h1 = 12360 / (exp((V + 101.3) / 12.6 * (-1)) * 320 + 1)
- d(P_a)/dt = (P_a_infinity - P_a) / tau_P_a
- d(P_i)/dt = alpha_P_i * (1 - P_i) - beta_P_i * P_i
- tau_P_a = 1 / (exp(0.0398 * V) * 17 + exp(0.051 * V * (-1)) * 2.11)
- P_a_infinity = 1 / (1 + exp((V + 5.1) / 7.4 * (-1)))
- alpha_P_i = 100 * exp(0.0183 * V * (-1))
- beta_P_i = 656 * exp(0.00942 * V)
- i_B_Na = g_B_Na * (V - E_Na)
- i_B_Ca = g_B_Ca * (V - E_Ca)
- i_B_K = g_B_K * (V - E_K)
- d(d_L)/dt = (d_L_infinity - d_L) / tau_d_L
- d_L_infinity = 1 / (1 + exp((V + 14.1) / 6 * (-1)))
- d(f_L)/dt = (f_L_infinity - f_L) / tau_f_L
- alpha_d_L = 28.39 * (V + 35) / (exp((V + 35) / 2.5 * (-1)) - 1) * (-1) + 84.9 * V / (exp(0.208 * V * (-1)) - 1) * (-1)
- beta_d_L = 11.43 * (V - 5) / (exp(0.4 * (V - 5)) - 1)
- tau_d_L = 1 / (alpha_d_L + beta_d_L)
- alpha_f_L = 3.75 * (V + 28) / (exp((V + 28) / 4) - 1)
- beta_f_L = 30 / (1 + exp((V + 28) / 4 * (-1)))
- E_Ca = R * T / F * ln(Ca_c / Ca_i) * 0.5
- i_f_Na = g_f_Na * y^2 * (V - 75)
- i_f_K = g_f_K * y^2 * (V + 85)
- d(y)/dt = (y_infinity - y) / tau_y
- y_infinity = 1 / (1 + exp((V + 72.2) / 9))
- tau_y = 1 / (exp((V + 54.06) / 24.33 * (-1)) * 1.6483 + 14.0106 / (0.7 + exp((V + 60) / 5.5 * (-1))))
- d(Na_i)/dt = (i_NaK * 3 + i_NaCa * 3 + i_B_Na + i_f_Na + i_Na) / (F * V_i) * (-1)
- d(K_c)/dt = (K_b - K_c) / tau_p + (i_NaK * (-2) + i_K + i_B_K + i_f_K) / (F * V_c)
- d(Ca_i)/dt = (i_NaCa * 2 + i_rel - (i_Ca_L + i_Ca_T + i_Ca_P + i_B_Ca + i_up)) / (V_i * F) * 0.5 - phi_B * 1
- d(Ca_c)/dt = (Ca_b - Ca_c) / tau_p + (i_NaCa * (-2) + i_Ca_L + i_Ca_T + i_Ca_P + i_B_Ca) / (F * V_c) * 0.5
- d(K_i)/dt = (i_NaK * 2 - (i_K + i_f_K + i_B_K)) / (F * V_i)
- d(Ca_Calmod)/dt = 1 * phi_C
- d(Ca_Trop)/dt = 1 * phi_TC
- d(Ca_Mg_Trop)/dt = 1 * phi_TMgC
- d(Mg_Mg_Trop)/dt = 1 * phi_TMgM
- phi_C = 129000 * Ca_i * (1 - 1 * Ca_Calmod) - 307 * Ca_Calmod
- phi_TC = 50500 * Ca_i * (1 - Ca_Trop * 1) - 252 * Ca_Trop
- phi_TMgC = 129000 * Ca_i * (1 - 1 * (Ca_Mg_Trop + Mg_Mg_Trop)) - 4.25 * Ca_Mg_Trop
- d(Ca_Calse)/dt = 1 * phi_Calse
- phi_Calse = 770 * Ca_rel * (1 - Ca_Calse) - Ca_Calse * 641
- d(F1)/dt = 0.96 * F3 - r_act * F1
- d(F2)/dt = r_act * F1 - r_inact * F2
- d(F3)/dt = r_inact * F2 - 0.96 * F3
- V_up = V_i * 0.01166
- phi_TMgM = 1290 * Mg_i * (1 - 1 * (Ca_Mg_Trop + Mg_Mg_Trop)) - 429 * Mg_Mg_Trop
- phi_B = F_C + F_TC + F_TMgC
- F_C = phi_C * 0.09
- F_TC = phi_TC * 0.031
- F_TMgC = phi_TMgC * 0.062
- V_i = Vol * 0.465
- i_up = (alpha_up * Ca_i - beta_up * Ca_up * K1 / 1) / K2
- V_rel = V_i * 0.001296
- i_rel = alpha_rel * (F2 / (F2 + 0.25))^2 * Ca_rel
- V_c = Vol * 0.136
- d(Ca_up)/dt = (i_up - i_tr) / (V_up * F) * 0.5
- d(Ca_rel)/dt = (i_tr - i_rel) / (V_rel * F) * 0.5 - 11.48 * phi_Calse
- i_tr = (Ca_up - Ca_rel) * F * V_up / 0.06418 * 2
- K1 = k_cyca * k_xcs / k_SRCa
- K2 = Ca_i + Ca_up * K1 / 1 + k_cyca * k_xcs / 1 + k_cyca
- r_act = 240 * exp((V - 40) * 0.08) + 240 * (Ca_i / (Ca_i + k_rel))^4
- r_inact = 40 + 240 * (Ca_i / (Ca_i + k_rel))^4
- d(V)/dt = (i_Na + i_Ca_T + i_Ca_L + i_K + i_f + i_B + i_NaK + i_NaCa + i_Ca_P) / Cm * (-1)
- i_Na = P_Na * m^3 * h1 * h2 * Na_c * V * F^2 / (R * T) * (exp((V - E_Na) * F / (R * T)) - 1) / (exp(V * F / (R * T)) - 1)
- i_Ca_T = g_Ca_T * d_T * f_T * (V - E_Ca_T)
- i_Ca_L = g_Ca_L * (f_L * d_L + d_L_infinity * 0.095) * (V - E_Ca_L)
- i_K = g_K * P_a * P_i * (V - E_K)
- i_f = i_f_Na + i_f_K
- i_B = i_B_Na + i_B_Ca + i_B_K
- i_NaK = i_NaK_max * (Na_i / (K_m_Na + Na_i))^3 * (K_c / (K_m_K + K_c))^2 / (1.5 + exp((V + 60) / 40 * (-1))) * 1.6
- i_NaCa = K_NaCa * (Na_i^3 * Ca_c * exp(0.03743 * V * gamma) - Na_c^3 * Ca_i * exp(0.03743 * V * (gamma - 1))) / (1 + d_NaCa * (Ca_i * Na_c^3 + Ca_c * Na_i^3))
- i_Ca_P = i_Ca_P_max * Ca_i / (Ca_i + 0.0004)
- f_L_infinity = 1 / (1 + exp((V + 30) / 5))
- E_Na = R * T / F * ln(Na_c / Na_i)
- tau_f_L = 1 / (alpha_f_L + beta_f_L)
- d(d_T)/dt = (d_T_infinity - d_T) / tau_d_T
- d(f_T)/dt = (f_T_infinity - f_T) / tau_f_T
- alpha_d_T = 1068 * exp((V + 26.3) / 30)
- beta_d_T = 1068 * exp((V + 26.3) / 30 * (-1))
- d(Na_c)/dt = (Na_b - Na_c) / tau_p + (i_Na + i_NaCa * 3 + i_NaK * 3 + i_B_Na + i_f_Na) / (F * V_c)
- d(m)/dt = (m_infinity - m) / tau_m
- d(h1)/dt = (h1_infinity - h1) / tau_h1
- d(h2)/dt = (h2_infinity - h2) / tau_h2
- m_infinity = alpha_m / (alpha_m + beta_m)
- d_T_infinity = 1 / (1 + exp((V + 26.3) / 6 * (-1)))
- tau_m = 1 / (alpha_m + beta_m) + 1.5e-05
- tau_d_T = 1 / (alpha_d_T + beta_d_T)
- alpha_f_T = 15.3 * exp((V + 61.7) / 83.3 * (-1))

Parameters
k_xcs = 0.9 millimolar; g_B_Ca = 3.64e-05 microS; beta_up = 0.072 nanoA; Ca_Calse = 0.952873 millimolar; g_B_K = 6.94e-05 microS; Ca_rel = 16.8502 millimolar; K_m_K = 0.621 millimolar; g_B_Na = 0.00016 microS; alpha_rel = 0.5 nanoA per millimolar; f_T = 0.194511; Ca_i = 0.000378702 millimolar; i_Ca_P_max = 0.02869 nanoA
d_T = 0.0201211; f_L = 0.98651; Ca_c = 2.00474 millimolar; Ca_b = 2 millimolar; K_m_Na = 5.46 millimolar; d_L = 0.00257277; F3 = 0.885915; alpha_up = 0.08 nanoA; F2 = 0.000759421; F1 = 0.113325; E_Ca_T = 45 millivolt; Mg_i = 2.5 millimolar
E_Ca_L = 46.4 millivolt; Cm = 5.5e-05 microF; P_i = 0.377773; P_a = 0.0230228; k_SRCa = 22 millimolar; K_NaCa = 1.248e-05 nanoA per micromolar 4; k_cyca = 5e-05 millimolar; P_Na = 0.00344 mm^3/second; gamma = 0.5; h2 = 0.00206546; h1 = 0.0013869; Ca_Calmod = 0.141168 millimolar
Ca_Trop = 0.073314 millimolar; Na_i = 9.70162 millimolar; Na_c = 139.999 millimolar; Na_b = 140 millimolar; y = 0.0922778; Mg_Mg_Trop = 0.209705 millimolar; m = 0.250113; g_f_K = 0.0128821 microS; Ca_Mg_Trop = 0.761855 millimolar; tau_p = 0.01 second; V = -49.541 millivolt; T = 310 kelvin
R = 8314.47 joule per kilomole kelvin; i_NaK_max = 0.2192 nanoA; d_NaCa = 0.0001 mM^4; F = 96485.3 coulomb per mole; K_i = 140.735 millimolar; K_c = 5.38901 millimolar; K_b = 5.4 millimolar; k_rel = 0.004 millimolar; g_f_Na = 0.0067478 microS; Vol = 3.497e-06 mm cubed; g_Ca_T = 0.02521 microS; g_Ca_L = 0.02115 microS
Ca_up = 16.9531 millimolar

This is Demir94_0 (Physiome JSim model).



// MODEL NUMBER: 0315 MODEL NAME: Demir94 SHORT DESCRIPTION: A mathematical model of a rabbit sinoatrial node cell. Demir, S., J. Clark, C. Murphey, and W. Giles. Am. J. Physiol. Cell Physiol. 266: C832-C852, 1994. http://models.cellml.org/exposure/15dc665c02ca9955b8e79fbace81a9e5/demir _clark_giles_murphey_1994.cellml/view CURATION LEVEL 1 OF 3 END DETAILED DESCRIPTION: A mathematical model for the electrophysiological responses of a rabbit sinoatrial node cell that is based on whole cell recordings from enzymatically isolated single pacemaker cells at 37 degrees C has been developed. The ion channels, Na(+)-K+ and Ca2+ pumps, and Na+-Ca2+ exchanger in the surface membrane (sarcolemma) are described using equations for these known currents in mammalian pacemaker cells. The extracellular environment is treated as a diffusion- limited space, and the myoplasm contains Ca2+-binding proteins (calmodulin and troponin). Original features of this model include 1) new equations for the hyper- polarization-activated inward current, 2) assessment of the role of the transient-type Ca2+ current during pacemaker depolarization, 3) inclusion of an Na+ current based on recent experimental data, and 4) demonstration of the possible influence of pump and exchanger currents and background currents on the pacemaker rate. This model provides acceptable fits to voltage-clamp and action potential data and can be used to seek biophysically based explanations of the electrophysiological activity in the rabbit sinoatrial node cell.
CellML models are found at: http://models.cellml.org/cellml The nature of CellML combined with the program trans- lating CellML (a variant of xml) into JSim's MML gives a surfeit of parentheses, and unfortunately loses any Commments and definitions that may have been in CellML.
KEY WORDS: action potential simulation, isoprenaline, muscarinic receptors, junctional receptor, extrajunctional receptor, phase sensitivity, phase-response curve, steady-state entrainment, cardiac pacemaker cell, whole cell voltage clamp, Hodgkin-Huxley model, Publication
REFERENCES:
Demir, S., J. Clark, C. Murphey, and W. Giles. A mathematical model of a rabbit sinoatrial node cell. Am. J. Physiol. Cell Physiol. 266: C832-C852, 1994.
Demir, Semahat S., John W. Clark, and Wayne R.Giles. Parasympathetic modulation of sinoatrial node pacemaker activity in rabbit heart: a unifying model. Am J Physiol Heart Circ 276: H2221-H2244, 1999.
Pandit SV, Clark RB, Giles WR, and Demir SS. A mathematical model of action potential heterogeneity in adult rat left ventricular myocytes. Biophys J 81: 3029-3051, 2001.
Kurata, Yasutaka, Ichiro Hisatome, Sunao Imanishi,and Toshishige Shibamoto. Dynamical description of sinoatrial node pacemaking: improved mathematical model for primary pacemaker cell. Am J Physiol Heart Circ Physiol 283: H2074-H2101, 2002.
REVISION HISTORY: Revised by GR 03/11/2011 Units extensively corrected so model now runs with "unit conversion on;"
JSim SOFTWARE COPYRIGHT AND REQUEST FOR ACKNOWLEDGMENT OF USE:
JSim software was developed with support from NIH grants HL088516, and HL073598. Please cite these grants in any publication for which this software is used and send one reprint of published abstracts or articles to the address given below. Academic use is unrestricted. Software may be copied so long as this copyright notice is included.
Contact Information:
The National Simulation Resource, Director J. B. Bassingthwaighte, Department of Bioengineering, University of Washington, Seattle, WA 98195-5061